Biosynthesis of higginsianin B, higginsianin A, higginsianin C, 13-epi-higginsianin C and 2 more in Colletotrichum higginsianum IMI 349063

Organism: Colletotrichum higginsianum IMI 349063 (NCBI taxon 759273)
Biosynthetic class: PKS, Type I (ketide length 3); terpene, Diterpene (precursor GGPP; prenyltransferases dpchC; synthases dpchB)
Locus: CM004458.1, positions 408595-480233. Evidence linking the locus to the compound: Heterologous expression
Annotation: completeness unknown, quality questionable.

Compounds
- higginsianin B: C27H40O4, 428.2927 Da; class Cyclic polyketide, Diterpenoid; SMILES CC1=C(OC(=O)C(=C1O)C[C@@H]2C(=C)CC[C@@H]3[C@@]2(CC[C@H]([C@@]3(C)CCC=C(C)C)O)C)C; bioactivity: inhibitor at 10.0 micromolar, signalling at 30.0 micromolar; structure evidence: NMR [doi:10.1021/acs.jnatprod.5b00779]; database ids npatlas:NPA021815, pubchem:127033674
- higginsianin A: C28H40O4, 440.2927 Da; class Cyclic polyketide, Diterpenoid; SMILES CC(C)=C[C@@H]1C[C@]2(C)C(CC[C@]3(C)[C@H](CC4=C(O)C(C)=C(C)OC4=O)C(=C)CC[C@@H]23)O1; bioactivity: antiproliferative at 1.0 micromolar, cytostatic at 50.0 micromolar; structure evidence: NMR [doi:10.1021/acs.jnatprod.5b00779]; database ids pubchem:139589579, npatlas:NPA021814
- higginsianin C: C27H40O5, 444.2876 Da; class Cyclic polyketide, Diterpenoid; SMILES CC1=C(OC(=O)C(=C1O)C[C@@H]2C(=C)CC[C@@H]3[C@@]2(CC[C@@H]4[C@]3(CC[C@H](O4)C(C)(C)O)C)C)C; structure evidence: NMR [doi:10.1021/acs.jnatprod.8b00796]; database ids chembl:CHEMBL4529128, pubchem:145720804, chebi:223134, lotus:Q105306903
- 13-epi-higginsianin C: C27H40O5, 444.2876 Da; class Cyclic polyketide, Diterpenoid; SMILES CC1=C(OC(=O)C(=C1O)C[C@@H]2C(=C)CC[C@@H]3[C@@]2(CC[C@@H]4[C@]3(CC[C@@H](O4)C(C)(C)O)C)C)C; structure evidence: NMR [doi:10.1021/acs.jnatprod.8b00796]; database ids lotus:Q105306904, chembl:CHEMBL4519308, pubchem:145720805, chebi:223139
- higginsianin D: C28H42O5, 458.3032 Da; class Cyclic polyketide, Diterpenoid; SMILES CC1=C(O[C@](C1=O)(C[C@@H]2C(=C)CC[C@@H]3[C@@]2(CC[C@H]([C@@]3(C)CCC=C(C)C)O)C)C(=O)OC)C; bioactivity: antiproliferative at 1.0 micromolar; structure evidence: NMR [doi:10.1021/acs.jnatprod.9b01161]; database ids lotus:Q110169587, pubchem:156019153, chebi:225935
- higginsianin E: C28H42O5, 458.3032 Da; class Cyclic polyketide, Diterpenoid; SMILES CC1=C(O[C@@](C1=O)(C[C@@H]2C(=C)CC[C@@H]3[C@@]2(CC[C@H]([C@@]3(C)CCC=C(C)C)O)C)C(=O)OC)C; bioactivity: antiproliferative at 1.0 micromolar; structure evidence: NMR [doi:10.1021/acs.jnatprod.9b01161]; database ids pubchem:156020113, chebi:225940, chembl:CHEMBL4646819, lotus:Q110169588

Genes, in cluster order
- dpchA (CH63R_05473, OBR09781.1; 2224 aa, - strand): Non-reducing polyketide synthase. predicted role: biosynthetic; domain order PKS_KS(Iterative-KS) - PKS_AT - PP-binding - cMT
- CH63R_05474 (OBR09782.1; 66 aa, + strand): hypothetical protein
- dpchE (CH63R_05475, OBR09783.1; 470 aa, + strand): FAD-dependent epoxidase. predicted role: other
- dpchB (CH63R_05476, OBR09784.1; 242 aa, - strand): Terpene cyclase
- dpchG (CH63R_05477, OBR09785.1; 268 aa, - strand): Short-chain dehydrogenase. predicted role: biosynthetic, additional; domain order PKS_KR
- dpchC (CH63R_05478, OBR09786.1; 316 aa, + strand): Prenyltransferase. predicted role: biosynthetic, additional; domains ubiA
- dpchH (CH63R_05479, OBR09787.1; 401 aa, - strand): Short-chain dehydrogenase. predicted role: biosynthetic, additional; domain order PKS_KR
- dpchD (CH63R_05480, OBR09788.1; 322 aa, + strand): Geranylgeranyl pyrophosphate synthase. predicted role: biosynthetic; domains fung_ggpps
- CH63R_05481 (OBR09789.1; 608 aa, - strand): Cyclohexanone 1,2-monooxygenase. predicted role: other
- dpchF (CH63R_05482, OBR09790.1; 473 aa, - strand): FAD-dependent oxidoreductase

References: doi:10.1038/s41467-020-15664-4, doi:10.1021/acs.jnatprod.5b00779, doi:10.1021/acs.jnatprod.8b00796, doi:10.1093/jxb/eraa061, doi:10.1021/acs.jnatprod.9b01161